Reaction: D-fructose (MNXM1363862) + beta-D-glucose (MNXM1364060) = D-glucono-1,5-lactone (MNXM1369177) + D-sorbitol (MNXM736685)
Mass and charge balanced.
Compounds:
- D-fructose (MNXM1363862; chebi:37721), C6H12O6, charge 0, SMILES OC[C@H]1OC(O)(CO)[C@@H](O)[C@@H]1O
- beta-D-glucose (MNXM1364060; chebi:15903), C6H12O6, charge 0, SMILES OC[C@H]1O[C@@H](O)[C@H](O)[C@@H](O)[C@@H]1O
- D-glucono-1,5-lactone (MNXM1369177; chebi:16217), C6H10O6, charge 0, SMILES O=C1O[C@H](CO)[C@@H](O)[C@H](O)[C@H]1O
- D-sorbitol (MNXM736685; chebi:17924), C6H14O6, charge 0, SMILES OC[C@@H](O)[C@@H](O)[C@H](O)[C@@H](O)CO

The same reaction in each source database:
- ModelSEED: D-Fructose + beta-D-Glucose = Gluconolactone + Sorbitol
- ModelSEED: beta-D-Glucose + C10906 = Gluconolactone + Sorbitol

Names: D-Glucose:D-fructose oxidoreductase; R00874; D-glucose:D-fructose oxidoreductase; 1.1.99.28-RXN.c; glucose-fructose oxidoreductase; 1.1.99.28-RXN.p
EC numbers: 1.1.99.28 (glucose-fructose oxidoreductase)
Source identifiers: ModelSEED rxn15082, ModelSEED rxn16994, ModelSEED rxn16995
MetaNetX MNXR173126
